IRS4
Organism: Homo sapiens
Identifier: O14654
Protein name: Insulin receptor substrate 4

Regulation collected from pathway and interaction resources:
1. IGF1R (Insulin-like growth factor 1 receptor) activates IRS4 [HINT, HPRD, PhosphoPoint, SIGNOR, SignaLink3, Wang; PMID 11316748, 9553137, 18988627, 23331499]
2. EGFR (Epidermal growth factor receptor) acts on IRS4 [DOMINO, Lit-BM-17, PhosphoPoint, SPIKE; PMID 16273093, 24797263]
3. IRS1 (Insulin receptor substrate 1) activates IRS4 [SignaLink3; PMID 11912194, 23331499]
4. MAP3K1 (Mitogen-activated protein kinase kinase kinase 1) acts on IRS4 [PhosphoPoint, SPIKE; PMID 14743216, 17145710]
5. PPP4C (Serine/threonine-protein phosphatase 4 catalytic subunit) activates IRS4 [SignaLink3; PMID 15331607, 23331499]
6. CSNK1G2 (Casein kinase I isoform gamma-2) inhibits IRS4 [PhosphoSite, SIGNOR; PMID 30026872]
7. ERBB2 (Receptor tyrosine-protein kinase erbB-2) acts on IRS4 [DOMINO, PhosphoPoint, SPIKE; PMID 16273093]
8. INSR (Insulin receptor) activates IRS4 [SIGNOR, Wang; PMID 25905389]
9. NISCH (Nischarin) activates IRS4 [HPRD, Wang; PMID 11912194]
10. PRKCZ (Protein kinase C zeta type) acts on IRS4 [HPRD, PhosphoPoint; PMID 12774026]
11. STUB1 (E3 ubiquitin-protein ligase CHIP) inhibits IRS4 [SIGNOR; PMID 30026872]
12. Signalling regulators without a cited paper, each inhibits IRS4: CHUK, IKBKB, IKBKG, MAPK10, MAPK8, MAPK9, MTOR, PTPN1, PTPRF, SOCS3 [Wang]
13. Signalling regulators without a cited paper, each activates IRS4: INS, TNF [Wang]
14. Phosphorylation at Ser859 by CSNK1G2 [PhosphoSite, SIGNOR; PMID 30026872]
15. Binding partners, no direction known: CRK [BioGRID, HINT, HPRD, SPIKE; PMID 11316748, 9614078, 16713569]; IRS4 [HPRD, NetPath; PMID 9614078, 18165436]; YWHAE [HINT, IntAct; PMID 36931259]; YWHAG [HINT, HPRD; PMID 15324660, 35271311, 36931259]

Intercellular roles and location: adhesion, cell adhesion, intracellular, plasma membrane
NetPath pathways: Leptin; Tumor necrosis factor (TNF) alpha
SignaLink pathways: Receptor tyrosine kinase